melamine
Gallus gallus, Comparative Toxicogenomics Database, MeSH C011907

Melamine results in increased expression of mRNA:
- HSD3B2, UGT1A9 (PMID 24273086)
